Possible Homo sapiens genes, matched automatically to the figure's text: TH, IFNG, TLR4

Caption: Molecular mechanisms of microbial metabolites in COPD immunomodulation. Detailed mechanistic pathways through which key gut microbial metabolites systemically influence pulmonary immunity. Short-Chain Fatty Acids (SCFAs) exert anti-inflammatory effects via two primary mechanisms: (i) Activation of G-protein-coupled receptors (GPCRs: GPR41, GPR43) on immune cells, inhibiting NF-kB signaling and proinflammatory cytokine production; (ii) HDAC inhibition (primarily by butyrate), which promotes chromatin relaxation and transcription of the Foxp3 gene, enhancing the differentiation and function of Tregs. Tryptophan Metabolites (e.g., Indole-3-acetic acid, IAA; Kynurenines) activate the Aryl Hydrocarbon Receptor (AhR) within immune cells. AhR activation promotes Treg differentiation and stimulates Group 3 Innate Lymphoid Cells (ILC3s) to produce Interleukin-22 (IL-22), which enhances epithelial barrier function and repair. In COPD, dysbiosis enables translocation of LPS, which activates the TLR4/NF-kB pathway in lung immune cells, leading to a potent pro-inflammatory response and neutrophil recruitment. The balance between these beneficial metabolite pathways and harmful LPS signaling is disrupted in COPD, favoring inflammation
Paper: The gut-lung axis in COPD: immunomodulatory roles of gut microbiota and novel therapeutic strategies. Feng-Xian Ni, et al. Front Immunol. 2026 Jan 27;17(NA). PMC12886472, F3
Pathway figure: Molecular mechanisms of microbial metabolites in COPD immunomodulation
